Reaction catalysed:
- Acts on substrates that are at least partially unfolded. The cleavage site P1 residue is normally between a pair of hydrophobic residues, such as Val-|-Val

Swiss-Prot proteins (38 in 33 organisms):
- Bacillus subtilis (strain 168): htrA (O34358), htrB (Q9R9I1)
- Bartonella henselae (strain ATCC 49882 / DSM 28221 / CCUG 30454 / Houston 1) (Rochalimaea henselae): htrA (P54925)
- Brucella abortus (strain 2308): htrA (Q2YMX6)
- Brucella abortus biovar 1 (strain 9-941): htrA (P0C114)
- Brucella melitensis biotype 1 (strain ATCC 23456 / CCUG 17765 / NCTC 10094 / 16M): htrA (Q8YG32)
- Brucella suis biovar 1 (strain 1330): htrA (P0A3Z5)
- Buchnera aphidicola subsp. Baizongia pistaciae (strain Bp): htrA (Q89AP5)
- Buchnera aphidicola subsp. Schizaphis graminum (strain Sg): htrA (O85291)
- Chlamydia muridarum (strain MoPn / Nigg): htrA (Q9PL97)
- Chlamydia pneumoniae (Chlamydophila pneumoniae): htrA (Q9Z6T0)
- Chlamydia trachomatis serovar D (strain ATCC VR-885 / DSM 19411 / UW-3/Cx): htrA (P18584)
- Ectopseudomonas mendocina (strain ymp) (Pseudomonas mendocina): Pmen_1471 (A4XSC0)
- Escherichia coli (strain K12): degP (P0C0V0), degQ (P39099), degS (P0AEE3)
- Escherichia coli O157:H7: degP (P0C0V1), degS (P0AEE4)
- Haemophilus influenzae (strain ATCC 51907 / DSM 11121 / KW20 / Rd): degS (P44947)
- Hahella chejuensis (strain KCTC 2396): mucD (Q2SL36)
- Halomonas elongata (strain ATCC 33173 / DSM 2581 / NBRC 15536 / NCIMB 2198 / 1H9): mucD (E1V4H2)
- Lactobacillus helveticus (Lactobacillus suntoryeus): htrA (Q9Z4H7)
- Lactococcus lactis subsp. cremoris (strain MG1363): htrA (A2RNT9)
- Lactococcus lactis subsp. lactis (strain IL1403) (Streptococcus lactis): htrA (Q9LA06)
- Marinomonas sp. (strain MWYL1): Mmwyl1_1102 (A6VUA4)
- Mycobacterium tuberculosis (strain ATCC 25618 / H37Rv): htrA1 (O06291), pepD (O53896)
- Pseudomonas fluorescens (strain ATCC BAA-477 / NRRL B-23932 / Pf-5): mucD (Q4KGQ4)
- Pseudomonas fulva (strain 12-X): Psefu_3239 (F6AA62)
- Pseudomonas putida (strain ATCC 700007 / DSM 6899 / JCM 31910 / BCRC 17059 / LMG 24140 / F1): Pput_4291 (A5W8F5)
- Pseudomonas putida (strain GB-1): PputGB1_4377 (B0KV30)
- Pseudomonas putida (strain W619): PputW619_1070 (B1J4D7)
- Pseudomonas savastanoi pv. phaseolicola (strain 1448A / Race 6) (Pseudomonas syringae pv. phaseolicola (strain 1448A / Race 6)): mucD (Q48EU9)
- Rhizobium meliloti (strain 1021) (Ensifer meliloti) (Sinorhizobium meliloti): degP1 (Q52894)
- Rickettsia conorii (strain ATCC VR-613 / Malish 7): htrA (Q92JA1)
- Rickettsia prowazekii (strain Madrid E): htrA (O05942)
- Salmonella typhimurium (strain 14028s / SGSC 2262): degS (D0ZY51)
- Salmonella typhimurium (strain LT2 / SGSC1412 / ATCC 700720): degP (P26982)

This is EC 3.4.21.107, peptidase Do.
Other names: high temperature requirement protease A; HrtA heat shock protein; protease Do
Class: Hydrolases (EC 3.-.-.-) > Acting on peptide bonds (peptidases) (EC 3.4.-.-) > Serine endopeptidases (EC 3.4.21.-)
Comments:
- This serine endopeptidase is essential for the clearance of denatured or aggregated proteins from the inner-membrane and periplasmic space in Escherichia coli.
- Natural substrates of the enzyme include colicin A lysis protein, pilin subunits and MalS from E.coli.
- The enzyme has weak peptidase activity with casein and other non-native substrates.
- The peptidase acts as a chaperone at low temperatures but switches to a peptidase (heat shock protein) at higher temperatures.
- Molecular chaperones and peptidases control the folded state of proteins by recognizing hydrophobic stretches of polypeptide that become exposed by misfolding or unfolding.
- They then bind these hydrophobic substrates to prevent aggregation or assist in protein refolding.
- If attempts at refolding fail, then irreversibly damaged proteins are degraded by peptidases such as this enzyme.
- Belongs to peptidase family S1B.
